Compound: 7-Hydroxy-6-methylhepta-3,5-dienal
KEGG compound C18011

Properties
Formula: C8H12O2
Exact mass: 140.0837
Mol weight: 140.18

Reactions
8'-apo-beta-Carotenol + Oxygen <=> 14'-apo-beta-Carotenal + 7-Hydroxy-6-methylhepta-3,5-dienal (R08889, EC 1.13.11.67)

Classification
Lipids > FA  Fatty acyls > FA05 Fatty alcohols

Cross-references
PubChem: 96024231
LIPIDMAPS: LMFA05000563
